2-Methylpropanoyl-CoA + 5 Methylmalonyl-CoA + 7 Malonyl-CoA + 9 NADPH + 9 H+ <=> 6,8a-Seco-6,8a-deoxy-5-oxoavermectin ''1b'' aglycone + 12 CO2 + 13 CoA + 6 H2O + 9 NADP+
KEGG reaction R06483

Equation:
2-Methylpropanoyl-CoA + 5 Methylmalonyl-CoA + 7 Malonyl-CoA + 9 NADPH + 9 H+ <=> 6,8a-Seco-6,8a-deoxy-5-oxoavermectin ''1b'' aglycone + 12 CO2 + 13 CoA + 6 H2O + 9 NADP+

Compounds:
* H2O (C00001, H2O)
* NADPH (C00005, C21H30N7O17P3)
* NADP+ (C00006, C21H29N7O17P3)
* CoA (C00010, C21H36N7O16P3S)
* CO2 (C00011, CO2)
* H+ (C00080, H)
* Malonyl-CoA (C00083, C24H38N7O19P3S)
* 2-Methylpropanoyl-CoA (C00630, C25H42N7O17P3S)
* Methylmalonyl-CoA (C02557, C25H40N7O19P3S)
* 6,8a-Seco-6,8a-deoxy-5-oxoavermectin ''1b'' aglycone (C11961, C33H46O7)

Substrate-product pairs:
* NADPH / NADP+ (RC00001)
* CoA / Malonyl-CoA (RC00004)
* CoA / 2-Methylpropanoyl-CoA (RC00004)
* CoA / Methylmalonyl-CoA (RC00004)
* 2-Methylpropanoyl-CoA / 6,8a-Seco-6,8a-deoxy-5-oxoavermectin ''1b'' aglycone (RC02913)
* Methylmalonyl-CoA / 6,8a-Seco-6,8a-deoxy-5-oxoavermectin ''1b'' aglycone (RC02915)
* Methylmalonyl-CoA / 6,8a-Seco-6,8a-deoxy-5-oxoavermectin ''1b'' aglycone (RC02920)
* Methylmalonyl-CoA / 6,8a-Seco-6,8a-deoxy-5-oxoavermectin ''1b'' aglycone (RC02921)
* Methylmalonyl-CoA / 6,8a-Seco-6,8a-deoxy-5-oxoavermectin ''1b'' aglycone (RC02922)
* Malonyl-CoA / 6,8a-Seco-6,8a-deoxy-5-oxoavermectin ''1b'' aglycone (RC02924)
* Malonyl-CoA / 6,8a-Seco-6,8a-deoxy-5-oxoavermectin ''1b'' aglycone (RC02925)
* Malonyl-CoA / 6,8a-Seco-6,8a-deoxy-5-oxoavermectin ''1b'' aglycone (RC02926)
* Malonyl-CoA / 6,8a-Seco-6,8a-deoxy-5-oxoavermectin ''1b'' aglycone (RC02927)
* Malonyl-CoA / 6,8a-Seco-6,8a-deoxy-5-oxoavermectin ''1b'' aglycone (RC02928)
* Malonyl-CoA / 6,8a-Seco-6,8a-deoxy-5-oxoavermectin ''1b'' aglycone (RC02929)
* Malonyl-CoA / 6,8a-Seco-6,8a-deoxy-5-oxoavermectin ''1b'' aglycone (RC02930)

Pathways:
* Biosynthesis of 12-, 14- and 16-membered macrolides (map00522)
* Metabolic pathways (map01100)
* Biosynthesis of secondary metabolites (map01110)

Modules:
* Avermectin biosynthesis, 2-methylbutanoyl-CoA/isobutyryl-CoA => 6,8a-Seco-6,8a-deoxy-5-oxoavermectin 1a/1b aglycone => avermectin A1a/B1a/A1b/B1b (M00777)

Orthologs:
* avermectin polyketide synthase AveA1 (aveA1, K14371)
* avermectin polyketide synthase AveA2 (aveA2, K24567)
* avermectin polyketide synthase AveA3 (aveA3, K24568)
* avermectin polyketide synthase AveA4 (aveA4, K24569)

Comment:
* type I polyketide synthase, AveA1-4
